Relations of Homo sapiens PLPPR5 in Comparative Toxicogenomics Database, through Pathway Commons
Pathway Commons computed the links between genes from records about chemicals. Many just mean that two genes share a chemical or a treatment in the cited papers.

PLPPR5 has its expression controlled by NOG [PMID 27188386].
PLPPR5 has its state changed by AQP7 [PMID 11972053, 32406909]; AQP9 [PMID 11972053, 19341753, 32406909]; AS3MT [PMID 28537708, 32406909]; CTSL [PMID 23968587, 32406909]; GSTO1 [PMID 16930657, 32406909]; PNP [PMID 12928150, 19248796, 32406909]; SLCO1B1 [PMID 16479312, 32406909].
PLPPR5 is affected by 2-methylcholine [PMID 21179406]; Arsenic Trioxide [PMID 26705709]; CGP 52608 [PMID 28238834]; Copper [PMID 20971185]; aristolochic acid A [PMID 33212167]; arsenite(3-) [PMID 32406909]; atrazine [PMID 22378314]; benzo[a]pyrene [PMID 27901495]; bisphenol A [PMID 31601247]; butanal [PMID 30002397]; carbamazepine [PMID 25979313]; dorsomorphin [PMID 27188386]; entinostat [PMID 26272509, 27188386]; fulvestrant [PMID 31601247]; heptanal [PMID 30002397]; hexanal [PMID 30002397]; nonanal [PMID 30002397]; octanal [PMID 30002397]; pentanal [PMID 30002397]; propanal [PMID 30002397].
PLPPR5 is in a complex with G3BP1; RORA.